Kinetic measurements of one enzymatic reaction
Methylococcus capsulatus: 3-hexulose-6-phosphate synthase (EC 4.1.2.43), MCA3043;MCA3049 (Q602L4). Source: Purification and properties of 3-hexulose phosphate synthase and phospho-3-hexuloisomerase from Methylococcus capsulatus (PMID 4219834).
  forward direction; cofactor Mg2+; rate law Michaelis-Menten; pH 7, 37 °C; concentration(unknown compound) 6.667e-07 katal l^-1, concentration(Mg2+) 0.005 M, concentration(D-Ribulose 5-phosphate) 0 to 0.005 M, Keq 4e-05 ± 7e-06 M, Km(D-Ribulose 5-phosphate) 8.3e-05 M, concentration(Formaldehyde) 0.004 M
  forward direction; cofactor Mg2+; rate law Michaelis-Menten; pH 7, 37 °C; Km(Formaldehyde) 0.00049 M, concentration(Formaldehyde) 0 to 0.00055 M, concentration(Mg2+) 0.005 M, concentration(unknown compound) 6.667e-07 katal l^-1, concentration(D-Ribulose 5-phosphate) 0.00057 M
  reverse direction; cofactor Mg2+; rate law Michaelis-Menten; pH 7, 30 °C; concentration(Mg2+) 0.005 M, Km(D-Arabino-6-hexulose 3-phosphate) 7.5e-05 M, concentration(unknown compound) 8.334e-07 katal l^-1, concentration(D-Arabino-6-hexulose 3-phosphate) 0 to 0.0005 M

Reaction: D-Ribulose 5-phosphate + Formaldehyde <-> D-Arabino-6-hexulose 3-phosphate (SABIO-RK)